MNXR148832: CMP-N-acetylneuraminate:beta-D-galactosyl-1,4-N-acetyl-D-glucosaminyl-glycoprotein alpha-2,3-N-acetylneuraminyltransferase

Reaction: CMP (MNXM1103302) + an N-acetyl-alpha-neuraminyl-(2->3)-beta-D-galactosyl-(1->4)-N-acetyl-beta-D-glucosaminyl derivative (MNXM737204) = CMP-N-acetyl-beta-neuraminate (MNXM1103953) + beta-D-Galactosyl-1,4-N-acetyl-D-glucosaminyl-glycoprotein (MNXM1417)
Not balanced or not checked.
EC numbers: 2.4.99.6 (Transferred entry: 2.4.3.6)

The same reaction in each source database:
- ModelSEED rxn03151 (CMP-N-acetylneuraminate:beta-D-galactosyl-1,4-N-acetyl-D-glucosaminyl-glycoprotein alpha-2,3-N-acetylneuraminyltransferase; CMP-N-acetylneuraminate:beta-D-galactosyl-1,4-N-acetyl-D-; R04596; glucosaminyl-glycoprotein alpha-2,3-N-acetylneuraminyltransferase): CMP-N-acetylneuraminate + beta-D-Galactosyl-1,4-N-acetyl-D-glucosaminyl-glycoprotein = CMP + H+ + alpha-N-Acetylneuraminyl-2,3-beta-D-galactosyl-1,4-N-acetyl-D- glucosaminyl-glycoprotein
